Regulated entity: PIR
Type: protein
Organism: Homo sapiens
Identifier: O00625
Protein name: Pirin

Curated causal relations that act on it:
1. NFE2L2 (Nuclear factor erythroid 2-related factor 2) increases the expression of PIR by transcriptional regulation.
  Evidence (PMID 39534872; Homo sapiens, pancreatic ductal adenocarcinoma cell): The activation of NFE2L2 is pivotal in protecting cells from ferroptotic death. To achieve this protective function, NFE2L2 regulates a broad spectrum of genes involved in multiple cellular pathways, including those that modulate ROS, detoxify harmful agents, and repair damaged proteins. In human pancreatic cancer cell lines, the expression of PIR is upregulated by NFE2L2 in response to ferroptosis-inducing agents (erastin or RSL3)